Organism: Bos taurus
Type: enzyme
General function: Involved in sequence-specific DNA binding

Associated metabolites
Zinc

Protein: RAR-related orphan receptor C (gene RORC, UniProt A3QU31, BMDBP02478)